Decreased, PPAR-alpha activation
Key event 231, AOP-Wiki

Level of organisation: Molecular
Cell type: hepatocyte
Component: process peroxisome proliferator activated receptor signaling pathway (GO:0035357), object peroxisome proliferator-activated receptor alpha (PR:000013056), action decreased
Downstream events: Decreased, HSD17B10 expression

Part of:
- Peroxisomal Fatty Acid Beta-Oxidation Inhibition Leading to Steatosis (AOP 36, as molecular initiating event)